Tricarboxylic acid cycle in Desulfurococcus amylolyticus (strain DSM 18924 / JCM 16383 / VKM B-2413 / 1221n) (Desulfurococcus kamchatkensis)

Class: Carbohydrate metabolism

Sub-pathway: succinate from succinyl-CoA (ligase route)
Step 1 of 1: Succinate--CoA ligase [ADP-forming] subunit beta, gene sucC (DKAM_1041), UniProt B8D5I6, EC 6.2.1.5
  succinyl-CoA + ADP + phosphate => succinate + ATP + CoA [RHEA:17661]
  succinyl-CoA + GDP + phosphate => GTP + succinate + CoA [RHEA:22120]
  Cofactors: Mg(2+)
  Function: Succinyl-CoA synthetase functions in the citric acid cycle (TCA), coupling the hydrolysis of succinyl-CoA to the synthesis of either ATP or GTP and thus represents the only step of substrate-level phosphorylation in the TCA. The beta subunit provides nucleotide specificity of the enzyme and binds the substrate succinate, while the binding sites for coenzyme A and phosphate are found in the alpha subunit.
  Evidence for the pathway: by sequence model
